Automatic matches of the figure's words to Homo sapiens gene names (unchecked): CYP1A1, DECR1, CYP2B6, GABPA, NFE2L2, CCNG1, CCNG2, SPACA9, SPG21

Caption: Generation of oxidative stress by ambient UFP and its role in allergic airway inflammation. UFP carry a large amount of OC including PAHs and quinones. Once inside cell PAHs can be converted to quinones via metabolism catalyzed by CYP1A1 and epoxide hydrolase. Quinones on the UFP surface undergo redox cycling between semi-quinones and original quinones through one-electron reduction by NADPH cytochrome P450 reductase, resulting in the generation of ROS. Nrf2 defends cells against oxidative injuries by binding to the antioxidant response element (ARE), together with other transcription factors, in the promoters of antioxidant and phase II enzymes, leading to the activation of effective protective mechanisms. When the Nrf2-mediated pathway is functional, activated antioxidant and phase II enzyme metabolize UFP-associated chemicals and remove excessive ROS. However, if antioxidant defense fails, ROS accumulation will escalate to cellular oxidative stress, which may induce inflammatory response and alter cellular functions in the respiratory (e.g., airway epithelial cells) and immune system (e.g., DC, macrophages and mast cells). The resulting allergic airway inflammation can be further amplified by the interactions between airway epithelial and immune cells.
Paper: A Work Group Report on Ultrafine Particles (AAAAI) Why Ambient Ultrafine and Engineered Nanoparticles Should Receive Special Attention for Possible Adverse Health Outcomes in Humans. Ning Li, et al. J Allergy Clin Immunol. ;138(2):386-396. PMC4976002, F1
Pathway figure: Generation of oxidative stress by ambient UFP and its role in allergic airway inflammation
